Glycogen biosynthesis: steps and enzymes across species

Class: Glycan biosynthesis. Curated in 479 organisms.

Members:
- Glycogen synthase (EC 2.4.1.21), 308 proteins: [(1->4)-alpha-D-glucosyl](n) + ADP-alpha-D-glucose = [(1->4)-alpha-D-glucosyl](n+1) + ADP + H(+)
- Glucose-1-phosphate adenylyltransferase (EC 2.7.7.27), 274 proteins: alpha-D-glucose 1-phosphate + ATP + H(+) = ADP-alpha-D-glucose + diphosphate
- 1,4-alpha-glucan branching enzyme GlgB (EC 2.4.1.18), 244 proteins: Transfers a segment of a (1->4)-alpha-D-glucan chain to a primary hydroxy group in a similar glucan chain.
- Maltokinase (EC 2.7.1.175), 20 proteins: D-maltose + ATP = alpha-maltose 1-phosphate + ADP + H(+)
- 1,4-alpha-glucan-branching enzyme (EC 2.4.1.18), 17 proteins: Transfers a segment of a (1->4)-alpha-D-glucan chain to a primary hydroxy group in a similar glucan chain.
- Glycogen synthase 1 (EC 2.4.1.21), 13 proteins: [(1->4)-alpha-D-glucosyl](n) + ADP-alpha-D-glucose = [(1->4)-alpha-D-glucosyl](n+1) + ADP + H(+)
- 1,4-alpha-glucan branching enzyme GlgB 1 (EC 2.4.1.18), 12 proteins: Transfers a segment of a (1->4)-alpha-D-glucan chain to a primary hydroxy group in a similar glucan chain.
- 1,4-alpha-glucan branching enzyme GlgB 2 (EC 2.4.1.18), 12 proteins: Transfers a segment of a (1->4)-alpha-D-glucan chain to a primary hydroxy group in a similar glucan chain.
- Glycogen synthase 2 (EC 2.4.1.21), 10 proteins: [(1->4)-alpha-D-glucosyl](n) + ADP-alpha-D-glucose = [(1->4)-alpha-D-glucosyl](n+1) + ADP + H(+)
- Glycogen [starch] synthase, muscle (EC 2.4.1.11), 7 proteins: [(1->4)-alpha-D-glucosyl](n) + UDP-alpha-D-glucose = [(1->4)-alpha-D-glucosyl](n+1) + UDP + H(+)
- Glucose-1-phosphate adenylyltransferase 1 (EC 2.7.7.27), 6 proteins: alpha-D-glucose 1-phosphate + ATP + H(+) = ADP-alpha-D-glucose + diphosphate
- Glucose-1-phosphate adenylyltransferase 2 (EC 2.7.7.27), 6 proteins: alpha-D-glucose 1-phosphate + ATP + H(+) = ADP-alpha-D-glucose + diphosphate
- Glycogen [starch] synthase (EC 2.4.1.11), 5 proteins: [(1->4)-alpha-D-glucosyl](n) + UDP-alpha-D-glucose = [(1->4)-alpha-D-glucosyl](n+1) + UDP + H(+)
- Glycogenin-1 (EC 2.4.1.186), 5 proteins: L-tyrosyl-[glycogenin] + UDP-alpha-D-glucose = alpha-D-glucosyl-L-tyrosyl-[glycogenin] + UDP + H(+); [1,4-alpha-D-glucosyl](n)-L-tyrosyl-[glycogenin] + UDP-alpha-D-glucose = [1,4-alpha-D-glucosyl](n+1)-L-tyrosyl-[glycogenin] + UDP + H(+)
- UTP--glucose-1-phosphate uridylyltransferase (EC 2.7.7.9), 5 proteins: alpha-D-glucose 1-phosphate + UTP + H(+) = UDP-alpha-D-glucose + diphosphate
- Alpha-1,4-glucan:maltose-1-phosphate maltosyltransferase (EC 2.4.99.16), 4 proteins: alpha-maltose 1-phosphate + [(1->4)-alpha-D-glucosyl](n) = [(1->4)-alpha-D-glucosyl](n+2) + phosphate
- Glycogen [starch] synthase, liver (EC 2.4.1.11), 3 proteins: [(1->4)-alpha-D-glucosyl](n) + UDP-alpha-D-glucose = [(1->4)-alpha-D-glucosyl](n+1) + UDP + H(+)
- Alpha-maltose-1-phosphate synthase (EC 2.4.1.342), 3 proteins: ADP-alpha-D-glucose + alpha-D-glucose 1-phosphate = alpha-maltose 1-phosphate + ADP + H(+)
- Trehalose synthase/amylase TreS (EC 3.2.1.1, 5.4.99.16), 3 proteins: D-maltose = alpha,alpha-trehalose; Endohydrolysis of (1->4)-alpha-D-glucosidic linkages in polysaccharides containing three or more (1->4)-alpha-linked D-glucose units.
- Probable glycogen synthase 2 (EC 2.4.1.21), 2 proteins: [(1->4)-alpha-D-glucosyl](n) + ADP-alpha-D-glucose = [(1->4)-alpha-D-glucosyl](n+1) + ADP + H(+)
- Glycogen synthase (EC 2.4.1.11), 2 proteins: [(1->4)-alpha-D-glucosyl](n) + UDP-alpha-D-glucose = [(1->4)-alpha-D-glucosyl](n+1) + UDP + H(+)
- 1,4-alpha-glucan branching enzyme TTHA1902 (EC 2.4.1.18), 1 protein: Transfers a segment of a (1->4)-alpha-D-glucan chain to a primary hydroxy group in a similar glucan chain.
- Probable glycogen synthase (EC 2.4.1.21), 1 protein: [(1->4)-alpha-D-glucosyl](n) + ADP-alpha-D-glucose = [(1->4)-alpha-D-glucosyl](n+1) + ADP + H(+)
- Glycogenin-2 (EC 2.4.1.186), 1 protein: L-tyrosyl-[glycogenin] + UDP-alpha-D-glucose = alpha-D-glucosyl-L-tyrosyl-[glycogenin] + UDP + H(+); [1,4-alpha-D-glucosyl](n)-L-tyrosyl-[glycogenin] + UDP-alpha-D-glucose = [1,4-alpha-D-glucosyl](n+1)-L-tyrosyl-[glycogenin] + UDP + H(+)
- 1,4-alpha-glucan branching enzyme (EC 2.4.1.18), 1 protein: Transfers a segment of a (1->4)-alpha-D-glucan chain to a primary hydroxy group in a similar glucan chain.
- Glycogen [starch] synthase isoform 1 (EC 2.4.1.11), 1 protein: [(1->4)-alpha-D-glucosyl](n) + UDP-alpha-D-glucose = [(1->4)-alpha-D-glucosyl](n+1) + UDP + H(+)
- Glycogen [starch] synthase isoform 2 (EC 2.4.1.11), 1 protein: [(1->4)-alpha-D-glucosyl](n) + UDP-alpha-D-glucose = [(1->4)-alpha-D-glucosyl](n+1) + UDP + H(+)
